Metabolic Reprogramming of Alloreactive T Cells Through TCR/MYC/mTORC1/E2F6 Signaling in aGvHD Patients
Metabolic Reprogramming of Alloreactive T Cells Through TCR/MYC/mTORC1/E2F6 Signaling in aGvHD Patients. Zengkai Pan, et al. Front Immunol. 2022;13:850177. PMC8989838, F6

Reprogramming of glucose metabolism in T cells during acute graft-versus-host disease (aGvHD) pathogenesis. MYC and mTORC1 signaling pathways are known to be activated by T-cell receptor (TCR) and co-stimulating molecular CD28 during antigen recognition to promote the transcriptional activity of E2F family transcription factors (TFs). During aGvHD pathogenesis, we found glycolysis and its related pathways, such as pentose phosphate pathway, to be enriched in alloreactive T cells. TCR, mTORC1, MYC signaling pathways and E2F6 might be “master regulators” of glycolytic activity. Expressions of glycolytic genes, such as PFKP, ENO3, and GAPDH were shown to be elevated and correlated with activities of TCR, MYC, and mTORC1 signaling and E2F family. E2F6 was predicted as a TF to regulate the expression of PFKP, ENO3, and GAPDH. High expression of glycolytic genes PFKP, ENO3, and GAPDH in T cells can predict aGvHD development. Thus, we assumed that TCR might interact with MYC and mTORC1 to promote E2F expression, further increasing the expression of PFKP, ENO3, and GAPDH to activate glycolysis and its related pathways in alloreactive T cells during aGvHD development. These changes in glucose metabolism might promote T-cell activation through supplying energy and precursors for anabolism. Red text indicates activated signaling pathways, TFs, glycolytic genes, and glycolysis-related pathways.

Possible Homo sapiens genes, matched automatically to the figure's text: MYC, CD28, PFKM, GAPDH
Possible Mus musculus genes, matched automatically to the figure's text: Myc, Cd28, Pfkm, Gapdh
